Causal activity model. Organism: Mus musculus.

1. DNA binding, enabled by Irf6 [PMID 19036739]

2. DNA-binding transcription activator activity, RNA polymerase II-specific, enabled by Irf6 [PMID 19036739]

Gene products: Irf6

Model: Mouse Irf6 PMID:19036739